Reaction: UDPglucose + Kinetin <-> UDP + Kinetin-7-beta-D-glucoside (SABIO-RK)

Arabidopsis thaliana: cytokinin 7-beta-glucosyltransferase (EC 2.4.1.118), UGT76C1 (Q9FI99). Source: N-glucosylation of cytokinins by glycosyltransferases of Arabidopsis thaliana (PMID 15342621).
  Kinetin + UDPglucose => UDP + Kinetin-7-beta-D-glucoside; activated by 1,4-Dithiothreitol; recombinant; pH 7, 30 °C; Vmax 9.4e-06 ± 1.25e-06 katal g^-1, concentration(unknown compound) 0.005 mg/ml, concentration(Kinetin) 0 to 0.0005 M, concentration(1,4-Dithiothreitol) 0.001 M, Km(Kinetin) 0.00021 ± 1e-05 M, concentration(UDPglucose) 0.0025 M, kcat/Km(Kinetin) 3570 ± 390 M^-1 s^-1
Arabidopsis thaliana: cytokinin 7-beta-glucosyltransferase (EC 2.4.1.118), UGT76C2 (Q9FIA0). Source: N-glucosylation of cytokinins by glycosyltransferases of Arabidopsis thaliana (PMID 15342621).
  Kinetin + UDPglucose => UDP + Kinetin-7-beta-D-glucoside; activated by 1,4-Dithiothreitol; recombinant; pH 7, 30 °C; kcat/Km(Kinetin) 4260 ± 230 M^-1 s^-1, concentration(UDPglucose) 0.0025 M, concentration(Kinetin) 0 to 0.0005 M, concentration(unknown compound) 0.005 mg/ml, concentration(1,4-Dithiothreitol) 0.001 M, Vmax 3.63e-06 ± 8e-08 katal g^-1, Km(Kinetin) 7e-05 ± 1e-05 M